Molecular Genetic Understanding of Photoperiodic Regulation of Flowering Time in Arabidopsis and Soybean
Molecular Genetic Understanding of Photoperiodic Regulation of Flowering Time in Arabidopsis and Soybean. Xiao Luo, et al. Int J Mol Sci. 2022 Jan;23(1):466. PMC8745532, F2

Working models for flowering-time regulation in soybean under long day (LD) and short day (SD). (A) Flowering-time regulation of soybean in LDs. Under LD, E3 and E4 upregulate the expression of E1, E1Lb, E2, GmPRR3a and GmPRR3b. E1 promotes the expression of the floral inhibitors GmFT1a and GmFT4, but inhibits the expression of the floral promoters GmFT2a and GmFT5a, and thus the transition to flowering is greatly delayed in LDs. GmFT2a and GmFT5a interact with GmFDL19 to induce the expression of AP1a, SOC1 and LFY, whereas GmFT1a and GmFT4 function to inhibit the expression of these floral promoters to delay flowering. GmPRR3a and GmPRR3b repress GmLHYs expression through binding to their promoter. GmLHYs bind to the E1 promoter to repress E1 expression. The inhibition of E1 expression by GmLHYs is released by the induction of GmPRR3a and GmPRR3b. GmCOL1a and GmCOL1b are soybean flowering inhibitors and repress GmFT2a and GmFT5a expression, and there is a feedback regulation among GmCOL1a, E1 and E2. E3 and E4 promote the expression of E2. GmTOE4a delays flowering by inhibiting the expression of GmFT2a, GmFT5a, GmSPL3/9 and miR172, and promoting the expression of miR156, GmCOL1a and GmCOL1b. miR172 negatively feedback regulates its target gene GmTOE4a. GmTOE4a participates in the flowering-regulation pathway that requires E3 and E4. (B) Flowering induction of soybean in SDs. Under SDs, E3 and E4 play a limited role, and E1 expression is also suppressed; hence, the inhibition of GmFT2a/GmFT5a and the induction of GmFT1a /GmFT4 by E1 both are weakened; therefore, flowering is strongly promoted. The expression of E1/E1L is repressed by GmLHYs and GmELF3. GmELF3 and GmLHYs act additively to control E1 expression. GmELF3 is suppressed by two PHYA proteins, E3 and E4. As the functions of E3 and E4 are greatly weakened under SDs, the inhibition of GmELF3 is released. The GmELF3 protein interacts with GmLUX1 and GmLUX2 to form the evening complex of GmELF3-GmLUX1-GmLUX2. In short, the two molecular regulatory modules: GmELF3/GmLUX1/GmLUX2 -E1/E1L-FT and GmLHYs-E1/E1L-FT, function to induce soybean flowering in SDs.

Possible Homo sapiens genes, matched automatically to the figure's text: ELF3
